Coenzyme F420-1 (cpd20412) in ModelSEED biochemistry

formula C24H26N4O15P, charge -3, mass 644.0; SMILES C[C@H](OP(=O)([O-])OC[C@@H](O)[C@@H](O)[C@@H](O)Cn1c2nc(=O)[nH]c(=O)c-2cc2ccc(O)cc21)C(=O)N[C@@H](CCC(=O)[O-])C(=O)[O-]; InChIKey WVEYWCGUSMKKMF-LADHFWMSSA-K

KEGG C19152; BiGG f420_1

Formed in:
- L-Glutamate + GTP + Coenzyme F420-0 <=> Phosphate + GDP + H+ + Coenzyme F420-1 (rxn16236, EC 6.3.2.31)
Consumed in:
- L-Glutamate + GTP + Coenzyme F420-1 <=> Phosphate + GDP + H+ + Coenzyme F420 (rxn16237, EC 6.3.2.34)